CLUH (Homo sapiens): relations recorded in Comparative Toxicogenomics Database
This database curates links between chemicals and genes. Its gene-to-gene pairs are inferred by rule, often only because both genes are linked to the same chemical, so the cited papers may not show a direct effect.

CLUH has its expression controlled by FGF2 [PMID 37664457]; NAT10 [PMID 35877022].
CLUH is affected by 17beta-estradiol [PMID 23019147, 31614463]; 2-palmitoylglycerol [PMID 37199045]; 4,4'-sulfonyldiphenol [PMID 34186270]; Arsenic [PMID 25304211]; Copper [PMID 20971185]; acrolein [PMID 32699268]; acrylamide [PMID 32763439]; aflatoxin B1 [PMID 30157460]; all-trans-retinoic acid [PMID 33167477]; alpha phellandrene [PMID 25075043]; alpha-pinene [PMID 32699268]; benzo[a]pyrene [PMID 27901495]; bisphenol A [PMID 31601247]; caffeine [PMID 35688186]; cisplatin [PMID 27594783]; cyclosporin A [PMID 20106945]; dicrotophos [PMID 28302478]; doxorubicin [PMID 29803840]; fulvestrant [PMID 31601247]; genistein [PMID 23019147]; ivermectin [PMID 32959892]; ozone [PMID 32699268]; paracetamol [PMID 21420995, 29067470]; perfluorononanoic acid [PMID 25812627]; perfluorooctane-1-sulfonic acid [PMID 25812627].
CLUH is affected by perfluorooctanoic acid [PMID 25812627]; potassium chromate [PMID 22714537]; potassium dichromate [PMID 23718831]; ribonucleotide; sirolimus [PMID 36214828]; sodium arsenite [PMID 30528433, 34032870]; valproic acid [PMID 23179753, 25979313]; volatile organic compound [PMID 32699268].